A KEGG ortholog group

## Reactions catalysed
2-Amino-2-deoxyisochorismate + L-Glutamate <=> Chorismate + L-Glutamine (R08956)

## Pathways
Biosynthesis of enediyne antibiotics (map01059)
Metabolic pathways (map01100)
Biosynthesis of secondary metabolites (map01110)

## Modules
C-1027 benzoxazolinate moiety biosynthesis, chorismate => benzoxazolinyl-CoA (M00826)

## Functional classification
Enzymes > 2. Transferases > 2.6  Transferring nitrogenous groups > 2.6.1  Transaminases > 2.6.1.86  this ortholog

Name of this ortholog: 2-amino-4-deoxychorismate synthase
KEGG ortholog K20159
Symbol: sgcD
EC: 2.6.1.86

## Cross-references
COG: COG0147

## References
Liu W et al. Biosynthesis of the enediyne antitumor antibiotic C-1027. Science 297:1170-3 (2002) doi:10.1126/science.1072110
Van Lanen SG et al. Biosynthesis of the enediyne antitumor antibiotic C-1027 involves a new branching point in chorismate metabolism. Proc Natl Acad Sci U S A 105:494-9 (2008) doi:10.1073/pnas.0708750105
